(Gal)3(GalNAc)1(Glc)1(GlcNAc)1(Cer)1 (cpd21582) in ModelSEED biochemistry

KEGG G00102

Formed in:
- UDP-N-acetylglucosamine + Galactosylgloboside <=> UDP + (Gal)3(GalNAc)1(Glc)1(GlcNAc)1(Cer)1 (rxn39515)
Consumed in:
- UDP-galactose + (Gal)3(GalNAc)1(Glc)1(GlcNAc)1(Cer)1 <=> UDP + (Gal)4(GalNAc)1(Glc)1(GlcNAc)1(Cer)1 (rxn39516)